Organism: Mus musculus

Ligands in cell-cell communication lists:
Glu (made or released through Gls+Slc17a6+Slc17a7+Slc17a8): listed by NeuronChatDB; Neurotransmitter
L-Glutamic acid: listed by MEBOCOST; metabolite receptor; PMID 30029590

Receptor: Grin3a
Protein name: Glutamate receptor ionotropic, NMDA 3A